MNXR175654: 5'-hydroxyl RNA kinase

Reaction: a 5'-phospho-[DNA] (MNXM14929) + H(+) (MNXM1) + ADP (MNXM40333) = ATP (MNXM3) + 5-Dephospho-DNA (MNXM729143)
Mass and charge balanced.
Compounds:
- a 5'-phospho-[DNA] (MNXM14929; metacycM:5-Phospho-DNA), C5H7O9P2*2, charge -3, SMILES [*]OP(=O)([O-])O[C@H]1C[C@H]([*])O[C@@H]1COP(=O)([O-])[O-]
- H(+) (MNXM1; mnx:PROTON), H, charge 1, SMILES [H+]
- ADP (MNXM40333; chebi:456216), C10H12N5O10P2, charge -3, SMILES NC1=NC=NC2=C1N=CN2[C@@H]1O[C@H](COP(=O)([O-])OP(=O)([O-])[O-])[C@@H](O)[C@H]1O
- ATP (MNXM3; chebi:30616), C10H12N5O13P3, charge -4, SMILES NC1=NC=NC2=C1N=CN2[C@@H]1O[C@H](COP(=O)([O-])OP(=O)([O-])OP(=O)([O-])[O-])[C@@H](O)[C@H]1O
- 5-Dephospho-DNA (MNXM729143; seedM:cpd22130), C5H8O6P*2, charge -1, SMILES [*]OP(=O)([O-])O[C@H]1C[C@H]([*])O[C@@H]1CO
EC numbers: 2.7.1.78 (polynucleotide 5'-hydroxyl-kinase)

The same reaction in each source database:
- ModelSEED rxn20602 (5'-hydroxyl RNA kinase; 5'-hydroxyl polynucleotide kinase; 5'-hydroxyl polyribonucleotide kinase; ATP:5'-dephosphopolynucleotide 5'-phosphatase; ATP:5'-dephosphopolynucleotide 5'-phosphotransferase; DNA 5'-hydroxyl kinase; DNA kinase; PNK; POLYNUCLEOTIDE-5-HYDROXYL-KINASE-RXN.c; Polynucleotide 5'-hydroxyl-kinase; polynucleotide 5'-hydroxy-kinase; polynucleotide 5'-hydroxyl kinase (phosphorylating); polynucleotide 5'-hydroxyl-kinase; polynucleotide kinase): ATP + 5-Dephospho-DNA = ADP + H+ + 5-Phospho-DNA
- ModelSEED rxn28080 (Polynucleotide 5'-hydroxyl-kinase; 5'-hydroxyl RNA kinase; 5'-hydroxyl polynucleotide kinase; 5'-hydroxyl polyribonucleotide kinase; ATP:5'-dephosphopolynucleotide 5'-phosphatase; ATP:5'-dephosphopolynucleotide 5'-phosphotransferase; DNA 5'-hydroxyl kinase; DNA kinase; PNK; POLYNUCLEOTIDE-5-HYDROXYL-KINASE-RXN.n; polynucleotide 5'-hydroxy-kinase; polynucleotide 5'-hydroxyl kinase (phosphorylating); polynucleotide 5'-hydroxyl-kinase; polynucleotide kinase): ATP + 5-Dephospho-DNA = ADP + H+ + 5-Phospho-DNA
